Caption: A model for OsSPL response to temperature change and involvement in the regulation of rice fertility. Under low temperature conditions, the miR156-OsSPL module regulated CHI expression in response to temperature changes, resulting in a strong synthesis of flavonols and flavones in the flavonoid pathway, providing sufficient flavonoid substances for the formation of fertile pollen. In addition, the miR156-OsSPL module regulates APX1 gene expression and controls the PCD process in the tapetum by affecting the APX-ROS balance, providing the material basis for the formation of fertile pollen.
Paper: OsSPLs Regulate Male Fertility in Response to Different Temperatures by Flavonoid Biosynthesis and Tapetum PCD in PTGMS Rice. Yujun Sun, et al. Int J Mol Sci. 2022 Apr;23(7):3744. PMC8998824, F11
Pathway figure: OsSPLs Regulate Male Fertility in Response to Different Temperatures by Flavonoid Biosynthesis and Tapetum PCD in PTGMS Rice
